MNXR153094: beta-carotene 15,15'-dioxygenase

Reaction: 2 retinal = all-trans-beta-carotene + O2
Mass and charge balanced.
EC numbers: 1.13.11.63 (beta-carotene 15,15'-dioxygenase)

The same reaction in each source database:
- SABIO-RK 623: O2 + beta-Carotene = 2 all-trans-Retinal
